Regulon: UriR regulon
Species: Listeria monocytogenes EGD-e
Database: RegPrecise 3
Biological process: Nucleoside utilization
Effector: Pyrimidine nucleoside
Regulator family: LacI
Regulator locus tag: lmo1994
Regulog: UriR - Listeriaceae
Regulator type: Transcription factor
Size: 1 genes in 1 operons
Method: comparative genomics reconstruction; positions are relative to the first gene's start codon

Regulated operons:
- pdp. Site: TTAGTAAAACGGTTTACTTA at -89 (score 7.1). Genes: pdp (lmo1993): Pyrimidine-nucleoside phosphorylase (EC 2.4.2.2).
